Left side:
- a ganglioside GT2 [N-acetyl-β-D-galactosaminyl-(1→4)-[N-acetyl-α-neuraminosyl-(2→8)-N-acetyl-α-neuraminosyl-(2→8)-N-acetyl-α-neuraminosyl-(2→3)]-β-D-galactosyl-(1→4)-β-D-glucosyl-(1↔1')-ceramide(3−)]: CHEBI:141748; formula C57H88N5O42R2, charge -3; SMILES [1*][C@@H](O)[C@H](CO[C@@H]1O[C@H](CO)[C@@H](O[C@@H]2O[C@H](CO)[C@H](O[C@@H]3O[C@H](CO)[C@H](O)[C@H](O)[C@H]3NC(C)=O)[C@H](O[C@]3(C(=O)[O-])C[C@H](O)[C@@H](NC(C)=O)[C@H]([C@H](O)[C@@H](CO)O[C@]4(C(=O)[O-])C[C@H](O)[C@@H](NC(C)=O)[C@H]([C@H](O)[C@@H](CO)O[C@]5(C(=O)[O-])C[C@H](O)[C@@H](NC(C)=O)[C@H]([C@H](O)[C@H](O)CO)O5)O4)O3)[C@H]2O)[C@H](O)[C@H]1O)NC([2*])=O
- UDP-alpha-D-galactose [UDP-α-D-galactose(2−)]: CHEBI:66914; formula C15H22N2O17P2, charge -2; SMILES O=c1ccn([C@@H]2O[C@H](COP(=O)([O-])OP(=O)([O-])O[C@H]3O[C@H](CO)[C@H](O)[C@H](O)[C@H]3O)[C@@H](O)[C@H]2O)c(=O)[nH]1
Right side:
- a ganglioside GT1c [β-D-galactosyl-(1→3)-N-acetyl-β-D-galactosaminyl-(1→4)-[N-acetyl-α-neuraminosyl-(2→8)-N-acetyl-α-neuraminosyl-(2→8)-N-acetyl-α-neuraminosyl-(2→3)]-β-D-galactosyl-(1→4)-β-D-glucosyl-(1↔1')-ceramide(3−)]: CHEBI:141743; formula C63H98N5O47R2, charge -3; SMILES [1*][C@@H](O)[C@H](CO[C@@H]1O[C@H](CO)[C@@H](O[C@@H]2O[C@H](CO)[C@H](O[C@@H]3O[C@H](CO)[C@H](O)[C@H](O[C@@H]4O[C@H](CO)[C@H](O)[C@H](O)[C@H]4O)[C@H]3NC(C)=O)[C@H](O[C@]3(C(=O)[O-])C[C@H](O)[C@@H](NC(C)=O)[C@H]([C@H](O)[C@@H](CO)O[C@]4(C(=O)[O-])C[C@H](O)[C@@H](NC(C)=O)[C@H]([C@H](O)[C@@H](CO)O[C@]5(C(=O)[O-])C[C@H](O)[C@@H](NC(C)=O)[C@H]([C@H](O)[C@H](O)CO)O5)O4)O3)[C@H]2O)[C@H](O)[C@H]1O)NC([2*])=O
- UDP [UDP(3−)]: CHEBI:58223; formula C9H11N2O12P2, charge -3; SMILES O=c1ccn([C@@H]2O[C@H](COP(=O)([O-])OP(=O)([O-])[O-])[C@@H](O)[C@H]2O)c(=O)[nH]1
- H(+) [hydron]: CHEBI:15378; formula H, charge 1; SMILES [H+]
Reaction SMILES (left to right): [1*][C@@H](O)[C@H](CO[C@@H]1O[C@H](CO)[C@@H](O[C@@H]2O[C@H](CO)[C@H](O[C@@H]3O[C@H](CO)[C@H](O)[C@H](O)[C@H]3NC(C)=O)[C@H](O[C@]3(C(=O)[O-])C[C@H](O)[C@@H](NC(C)=O)[C@]([H])([C@H](O)[C@@H](CO)O[C@]4(C(=O)[O-])C[C@H](O)[C@@H](NC(C)=O)[C@]([H])([C@H](O)[C@@H](CO)O[C@]5(C(=O)[O-])C[C@H](O)[C@@H](NC(C)=O)[C@]([H])([C@H](O)[C@H](O)CO)O5)O4)O3)[C@H]2O)[C@H](O)[C@H]1O)NC([2*])=O.O=C1C=CN([C@@H]2O[C@H](COP(=O)([O-])OP(=O)([O-])O[C@H]3O[C@H](CO)[C@H](O)[C@H](O)[C@H]3O)[C@@H](O)[C@H]2O)C(=O)N1>>[1*][C@@H](O)[C@H](CO[C@@H]1O[C@H](CO)[C@@H](O[C@@H]2O[C@H](CO)[C@H](O[C@@H]3O[C@H](CO)[C@H](O)[C@H](O[C@@H]4O[C@H](CO)[C@H](O)[C@H](O)[C@H]4O)[C@H]3NC(C)=O)[C@H](O[C@]3(C(=O)[O-])C[C@H](O)[C@@H](NC(C)=O)[C@]([H])([C@H](O)[C@@H](CO)O[C@]4(C(=O)[O-])C[C@H](O)[C@@H](NC(C)=O)[C@]([H])([C@H](O)[C@@H](CO)O[C@]5(C(=O)[O-])C[C@H](O)[C@@H](NC(C)=O)[C@]([H])([C@H](O)[C@H](O)CO)O5)O4)O3)[C@H]2O)[C@H](O)[C@H]1O)NC([2*])=O.O=C1C=CN([C@@H]2O[C@H](COP(=O)([O-])OP(=O)([O-])[O-])[C@@H](O)[C@H]2O)C(=O)N1.[H+]
Status: approved, chemically balanced.

These participants make up RHEA:77431: a ganglioside GT2 + UDP-alpha-D-galactose = a ganglioside GT1c + UDP + H(+)
General form of 1 reaction(s):
- a ganglioside GT2 (d18:1(4E)) + UDP-alpha-D-galactose = a ganglioside GT1c (d18:1(4E)) + UDP + H(+) (RHEA:47584)
